Reaction: NADH (MNXM10) + 3-oxoisohexanoyl-CoA(4-) (MNXM1363762) + H(+) (MNXM1) = 3(S)-hydroxy-4-methyl-pentanoyl-CoA (MNXM744498) + NAD(+) (MNXM8)
Mass and charge balanced.

The same reaction in each source database:
- BiGG: H+ + Nicotinamide adenine dinucleotide - reduced + 3-Oxo-4-Methyl-Pentanoyl Coenzyme A = Nicotinamide adenine dinucleotide + 3(S)-Hydroxy-4-Methyl-Pentanoyl Coenzyme A
- VMH: Nicotinamide adenine dinucleotide + 3(S)-hydroxy-4-methyl-pentanoyl-CoA => h + Nicotinamide adenine dinucleotide - reduced + 3-oxo-4-methyl-pentanoyl-CoA

Names: 3-Hydroxyacyl Coenzyme A Dehydrogenase

Source identifiers: BiGG RE3179M, VMH RE3179M
MetaNetX MNXR162497
